Organism: Streptococcus pyogenes serotype M49 (strain NZ131)

Sub-pathway: malonyl-CoA from acetyl-CoA
Step 1 of 1: Acetyl-coenzyme A carboxylase carboxyl transferase subunit alpha, gene accA (Spy49_1359c), UniProt B5XHX5, EC 2.1.3.15
  N(6)-carboxybiotinyl-L-lysyl-[protein] + acetyl-CoA = N(6)-biotinyl-L-lysyl-[protein] + malonyl-CoA [RHEA:54728]
  Location: Cytoplasm
  Function: Component of the acetyl coenzyme A carboxylase (ACC) complex. First, biotin carboxylase catalyzes the carboxylation of biotin on its carrier protein (BCCP) and then the CO(2) group is transferred by the carboxyltransferase to acetyl-CoA to form malonyl-CoA.
  Evidence for the pathway: by sequence model
Step 1 of 1: Acetyl-coenzyme A carboxylase carboxyl transferase subunit beta, gene accD (Spy49_1360c), UniProt B5XHX6, EC 2.1.3.15
  N(6)-carboxybiotinyl-L-lysyl-[protein] + acetyl-CoA = N(6)-biotinyl-L-lysyl-[protein] + malonyl-CoA [RHEA:54728]
  Cofactors: Zn(2+)
  Location: Cytoplasm
  Function: Component of the acetyl coenzyme A carboxylase (ACC) complex. Biotin carboxylase (BC) catalyzes the carboxylation of biotin on its carrier protein (BCCP) and then the CO(2) group is transferred by the transcarboxylase to acetyl-CoA to form malonyl-CoA.
  Evidence for the pathway: by sequence model

Pathway: malonyl-CoA biosynthesis (lipid metabolism) in Streptococcus pyogenes serotype M49 (strain NZ131).
